Polygeline
Homo sapiens, Comparative Toxicogenomics Database, MeSH D011097

Effects on cell and tissue processes:
- Polygeline results in decreased regulation of heart rate, in Heart (PMID 7697210)
- Polygeline results in increased regulation of heart rate, in Heart (PMID 7697210)
